# H2AX complex I, IR-induced

Organism: Homo sapiens
Source: CORUM
Cell line: HEK293T cells, irradiated with gamma-ray
Purification: affinity chromatography technology; mass spectrometry studies of complexes
Reference: PMID 16522924

In non-irradiated control cells, calmodulin (CaM) and the transcription elongation factor facilitates chromatin transcription (FACT) were associated with H2AX. Thirty minutes after exposing cells to IR CaM-FACT complexes dissociate, and two DNA repair proteins, poly(ADP-ribose) polymerase-1 (PARP1) and DEAH box polypeptide 30 (DHX30) isoform 1, interact with H2AX. This shows, that the H2AX complex undergoes dynamic changes upon induction of DNA damage and during DNA repair. (PMID:16522924)

Subunits (9):
- CALR (calreticulin): Calreticulin
- DHX30 (DExH-box helicase 30): ATP-dependent RNA helicase DHX30
- H2AX (H2A.X variant histone): Histone H2AX
- H2BC26 (H2B clustered histone 26): Histone H2B type 3-B
- H4C1 (H4 clustered histone 1): Histone H4
- HSPA5 (heat shock protein family A (Hsp70) member 5): Endoplasmic reticulum chaperone BiP
- NPM1 (nucleophosmin 1): Nucleophosmin
- PARP1 (poly(ADP-ribose) polymerase 1): Poly [ADP-ribose] polymerase 1
- YBX3 (Y-box binding protein 3): Y-box-binding protein 3

Synonyms: istone H2AX-associating protein complex
Functions: cell cycle checkpoint signaling; nucleus; DNA topological change; DNA repair; DNA-templated transcription elongation; DNA damage response; chromosome organization
